Enzyme: isonocardicin synthase
EC 2.5.1.38
Class: Transferases > Transferring alkyl or aryl groups, other than methyl groups > Transferring alkyl or aryl groups, other than methyl groups (only sub-subclass identified to date)
Systematic name: S-adenosyl-L-methionine:nocardicin-G 3-amino-3-carboxypropyltransferase
Also called: nocardicin aminocarboxypropyltransferase; S-adenosyl-L-methionine:nocardicin-E 3-amino-3-carboxypropyltransferase

[Reaction]
* S-adenosyl-L-methionine + nocardicin G = S-methyl-5'-thioadenosine + isonocardicin C

[Reactions in KEGG]
* S-Adenosyl-L-methionine + Nocardicin E <=> 5'-Methylthioadenosine + Isonocardicin A (R03072)
* S-Adenosyl-L-methionine + Nocardicin G <=> 5'-Methylthioadenosine + Isonocardicin C (R10881)

[Substrates]
* S-adenosyl-L-methionine; nocardicin G

[Products]
* S-methyl-5'-thioadenosine; isonocardicin C

[Pathways]
* Monobactam biosynthesis (map00261)
* Metabolic pathways (map01100)
* Biosynthesis of secondary metabolites (map01110)

[Comment]
* The enzyme, characterized from the bacterium Nocardia uniformis, is involved in the biosynthesis of the beta-lactam antibiotic nocardicin A. The enzyme can act on nocardicin E, F, and G, producing isonocardicin A, B, and C, respectively. However, the in vivo substrate is believed to be nocardicin G [3].

[Orthologs]
* isonocardicin synthase (nat, K19104)

[History]
* EC 2.5.1.38 created 1992, modified 2016

[References]
* Wilson BA et al. Cell-free biosynthesis of nocardicin A from nocardicin E and S-adenosylmethionine. J Am Chem Soc 110:8238-8239 (1988)
* Reeve AM et al. Purification, characterization, and cloning of an S-adenosylmethionine-dependent 3-amino-3-carboxypropyltransferase in nocardicin biosynthesis. J Biol Chem 273:30695-703 (1998) PMID:9804844
* Kelly WL and Townsend CA. Mutational analysis of nocK and nocL in the nocardicin a producer Nocardia uniformis. J Bacteriol 187:739-46 (2005) PMID:15629944
